Reaction: Taurodeoxycholic acid 3-sulfate (MNXM1094267) [side 1] + H(+) (MNXM1) [side 2] + ADP (MNXM40333) [side 2] + phosphate (MNXM9) [side 2] = Taurodeoxycholic acid 3-sulfate (MNXM1094267) [side 2] + ATP (MNXM3) [side 2] + H2O (WATER) [side 2]
Mass and charge balanced. Transport between compartments.
Compounds:
- Taurodeoxycholic acid 3-sulfate (MNXM1094267; biggM:tdca3s), C26H45NO9S2, charge 0, SMILES C[C@H](CCC(O)=NCCS(=O)(=O)O)[C@H]1CCC2C3CC[C@@H]4C[C@H](OS(=O)(=O)O)CC[C@]4(C)C3C[C@H](O)[C@@]21C
- H(+) (MNXM1; mnx:PROTON), H, charge 1, SMILES [H+]
- ADP (MNXM40333; chebi:456216), C10H12N5O10P2, charge -3, SMILES NC1=NC=NC2=C1N=CN2[C@@H]1O[C@H](COP(=O)([O-])OP(=O)([O-])[O-])[C@@H](O)[C@H]1O
- phosphate (MNXM9; chebi:43474), HO4P, charge -2, SMILES [H]OP(=O)([O-])[O-]
- ATP (MNXM3; chebi:30616), C10H12N5O13P3, charge -4, SMILES NC1=NC=NC2=C1N=CN2[C@@H]1O[C@H](COP(=O)([O-])OP(=O)([O-])OP(=O)([O-])[O-])[C@@H](O)[C@H]1O
- H2O (WATER; mnx:WATER), H2O, charge 0, SMILES [H]O[H]

The same reaction in each source database:
- BiGG: ADP C10H12N5O10P2 [cytosol] + H+ [cytosol] + Phosphate [cytosol] + Taurodeoxycholic acid 3-sulfate [extracellular] = ATP C10H12N5O13P3 [cytosol] + H2O H2O [cytosol] + Taurodeoxycholic acid 3-sulfate [cytosol]

Names: Taurodeoxycholic acid 3-sulfate ABC bile acid transporter

Source identifiers: BiGG TDCA3Sabc
MetaNetX MNXR162921
